Left side:
- an N(4)-{beta-D-Gal-(1->4)-beta-D-GlcNAc-(1->2)-alpha-D-Man-(1->3)-[beta-D-GlcNAc-(1->4)]-[beta-D-GlcNAc-(1->2)-alpha-D-Man-(1->6)]-beta-D-Man-(1->4)-beta-D-GlcNAc-(1->4)-[alpha-L-Fuc-(1->6)]-beta-D-GlcNAc}-L-asparaginyl-[protein]: GENERIC:20267; reactive part an N(4)-{beta-D-Gal-(1->4)-beta-D-GlcNAc-(1->2)-alpha-D-Man-(1->3)-[beta-D-GlcNAc-(1->4)]-[beta-D-GlcNAc-(1->2)-alpha-D-Man-(1->6)]-beta-D-Man-(1->4)-beta-D-GlcNAc-(1->4)-[alpha-L-Fuc-(1->6)]-beta-D-GlcNAc}-L-Asn residue (CHEBI:233507)
- CMP-N-acetyl-beta-neuraminate [CMP-N-acetyl-β-neuraminate(2−)]: CHEBI:57812; formula C20H29N4O16P, charge -2; SMILES CC(=O)N[C@H]1[C@H]([C@H](O)[C@H](O)CO)O[C@](OP(=O)([O-])OC[C@H]2O[C@@H](n3ccc(N)nc3=O)[C@H](O)[C@@H]2O)(C(=O)[O-])C[C@@H]1O
Right side:
- an N(4)-{alpha-Neu5Ac-(2->3)-beta-D-Gal-(1->4)-beta-D-GlcNAc-(1->2)-alpha-D-Man-(1->3)-[beta-D-GlcNAc-(1->4)]-[beta-D-GlcNAc-(1->2)-alpha-D-Man-(1->6)]-beta-D-Man-(1->4)-beta-D-GlcNAc-(1->4)-[alpha-L-Fuc-(1->6)]-beta-D-GlcNAc}-L-asparaginyl-[protein]: GENERIC:20571; reactive part an N(4)-{alpha-Neu5Ac-(2->3)-beta-D-Gal-(1->4)-beta-D-GlcNAc-(1->2)-alpha-D-Man-(1->3)-[beta-D-GlcNAc-(1->4)]-[beta-D-GlcNAc-(1->2)-alpha-D-Man-(1->6)]-beta-D-Man-(1->4)-beta-D-GlcNAc-(1->4)-[alpha-L-Fuc-(1->6)]-beta-D-GlcNAc}-L-Asn residue (CHEBI:234337)
- CMP [cytidine 5'-monophosphate(2−)]: CHEBI:60377; formula C9H12N3O8P, charge -2; SMILES Nc1ccn([C@@H]2O[C@H](COP(=O)([O-])[O-])[C@@H](O)[C@H]2O)c(=O)n1
- H(+) [hydron]: CHEBI:15378; formula H, charge 1; SMILES [H+]
Reaction SMILES (left to right): *N[C@@H](CC(=O)N[C@@H]1O[C@H](CO[C@]2([H])O[C@@H](C)[C@@H](O)[C@@H](O)[C@@H]2O)[C@@H](O[C@@H]2O[C@H](CO)[C@@H](O[C@@H]3O[C@H](CO[C@H]4O[C@H](CO)[C@@H](O)[C@H](O)[C@@H]4O[C@@H]4O[C@H](CO)[C@@H](O)[C@H](O)[C@H]4NC(C)=O)[C@@H](O[C@@H]4O[C@H](CO)[C@@H](O)[C@H](O)[C@H]4NC(C)=O)[C@H](O[C@H]4O[C@H](CO)[C@@H](O)[C@H](O)[C@@H]4O[C@@H]4O[C@H](CO)[C@@H](O[C@@H]5O[C@H](CO)[C@H](O)[C@H](O)[C@H]5O)[C@H](O)[C@H]4NC(C)=O)[C@@H]3O)[C@H](O)[C@H]2NC(C)=O)[C@H](O)[C@H]1NC(C)=O)C(*)=O.[H][C@@]1([C@H](O)[C@H](O)CO)O[C@](OP(=O)([O-])OC[C@H]2O[C@@H](N3C=CC(N)=NC3=O)[C@H](O)[C@@H]2O)(C(=O)[O-])C[C@H](O)[C@H]1NC(C)=O>>*N[C@@H](CC(=O)N[C@@H]1O[C@H](CO[C@]2([H])O[C@@H](C)[C@@H](O)[C@@H](O)[C@@H]2O)[C@@H](O[C@@H]2O[C@H](CO)[C@@H](O[C@@H]3O[C@H](CO[C@H]4O[C@H](CO)[C@@H](O)[C@H](O)[C@@H]4O[C@@H]4O[C@H](CO)[C@@H](O)[C@H](O)[C@H]4NC(C)=O)[C@@H](O[C@@H]4O[C@H](CO)[C@@H](O)[C@H](O)[C@H]4NC(C)=O)[C@H](O[C@H]4O[C@H](CO)[C@@H](O)[C@H](O)[C@@H]4O[C@@H]4O[C@H](CO)[C@@H](O[C@@H]5O[C@H](CO)[C@H](O)[C@H](O[C@]6(C(=O)[O-])C[C@H](O)[C@@H](NC(C)=O)[C@]([H])([C@H](O)[C@H](O)CO)O6)[C@H]5O)[C@H](O)[C@H]4NC(C)=O)[C@@H]3O)[C@H](O)[C@H]2NC(C)=O)[C@H](O)[C@H]1NC(C)=O)C(*)=O.NC1=NC(=O)N([C@@H]2O[C@H](COP(=O)([O-])[O-])[C@@H](O)[C@H]2O)C=C1.[H+]
Status: approved, chemically balanced.

Literature: PMID:37632720

These participants make up RHEA:85427: an N(4)-{beta-D-Gal-(1->4)-beta-D-GlcNAc-(1->2)-alpha-D-Man-(1->3)-[beta-D-GlcNAc-(1->4)]-[beta-D-GlcNAc-(1->2)-alpha-D-Man-(1->6)]-beta-D-Man-(1->4)-beta-D-GlcNAc-(1->4)-[alpha-L-Fuc-(1->6)]-beta-D-GlcNAc}-L-asparaginyl-[protein] + CMP-N-acetyl-beta-neuraminate = an N(4)-{alpha-Neu5Ac-(2->3)-beta-D-Gal-(1->4)-beta-D-GlcNAc-(1->2)-alpha-D-Man-(1->3)-[beta-D-GlcNAc-(1->4)]-[beta-D-GlcNAc-(1->2)-alpha-D-Man-(1->6)]-beta-D-Man-(1->4)-beta-D-GlcNAc-(1->4)-[alpha-L-Fuc-(1->6)]-beta-D-GlcNAc}-L-asparaginyl-[protein] + CMP + H(+)
